Category: Intermediate filaments;Nuclear membrane
Organism: Homo sapiens
Source: HPA subcellular, main location

Members (2):
CCDC125, SYNE2